Lrp/AsnC family transcriptional regulator, regulator of ectoine-degradation genes
KEGG ortholog K15782
Symbol: doeX

## Functional classification
* KEGG Orthology (KO) > Brite Hierarchies > Protein families: genetic information processing > Transcription factors
* Transcription factors > Prokaryotic type > Helix-turn-helix > Lrp/AsnC family

## Cross-references
* COG: COG1522

## References
* Schwibbert K et al. A blueprint of ectoine metabolism from the genome of the industrial producer Halomonas elongata DSM 2581 T. Environ Microbiol 13:1973-94 (2011) PMID:20849449
